Reaction catalysed:
- [thioredoxin]-disulfide + L-methionine + H2O = L-methionine (R)-S-oxide + [thioredoxin]-dithiol
Rhea reactions: [thioredoxin]-disulfide + L-methionine + H2O = L-methionine (R)-S-oxide + [thioredoxin]-dithiol (RHEA:21260)
Cofactors recorded on its proteins: Zn(2+) (14)

Swiss-Prot proteins (16 in 9 organisms):
- Bos taurus (Bovine): MSRB1 (Q3MHL9)
- Danio rerio (Zebrafish) (Brachydanio rerio): msrb1 (Q802G6), msrb2 (Q6NW52)
- Escherichia coli (strain K12): msrC (P76270)
- Homo sapiens (Human): MSRB1 (Q9NZV6), MSRB2 (Q9Y3D2), MSRB3 (Q8IXL7)
- Mus musculus (Mouse): Msrb1 (Q9JLC3), Msrb2 (Q78J03), Msrb3 (Q8BU85)
- Pongo abelii (Sumatran orangutan) (Pongo pygmaeus abelii): MSRB1 (Q5R869), MSRB3 (Q5R930)
- Rattus norvegicus (Rat): Msrb1 (Q52KJ8), Msrb2 (Q4FZX5)
- Saccharomyces cerevisiae (strain ATCC 204508 / S288c) (Baker's yeast): YKL069W (P36088)
- Sus scrofa (Pig): MSRB1 (A1E952)

This is EC 1.8.4.14, L-methionine (R)-S-oxide reductase.
Other names: free-methionine (R)-S-oxide reductase; free met-R-(o) reductase; FRMsr
Class: Oxidoreductases (EC 1.-.-.-) > Acting on a sulfur group of donors (EC 1.8.-.-) > With a disulfide as acceptor (EC 1.8.4.-)
Comments:
- Unlike EC 1.8.4.12 this enzyme cannot use peptide-bound methionine (R)-S-oxide as a substrate.
- Differs from EC 1.8.4.13, in that L-methionine (S)-S-oxide is not a substrate.
- Formerly EC 1.8.4.5.
